Reaction: a hexose + phosphoramidate + 3 H(+) = NH4(+) + alpha-D-Hexose 1-phosphate
Mass and charge balanced.

The same reaction in each source database:
- ModelSEED: H+ + Phosphoramidate + Hexoses = NH3 + Alpha-Hexose-1-Phosphates

Names: phosphoramidate:hexose 1-phosphotransferase; 2.7.1.62-RXN.c; phosphoramidate-hexose phosphotransferase; phosphoramidate-hexose transphosphorylase; phosphoramidate:D-hexose 1-phosphotransferase; phosphoramidic-hexose transphosphorylase; phosphoramidate--hexose phosphotransferase
EC numbers: 2.7.1.62 (phosphoramidate--hexose phosphotransferase)
Source identifiers: ModelSEED rxn17675
MetaNetX MNXR174188
